# Selina-4(15),7(11)-diene
KEGG compound C21707

## Reactions
- trans,trans-Farnesyl diphosphate <=> Selina-4(15),7(11)-diene + Diphosphate (R11846, EC 4.2.3.181)
